MetaCyc pathway: sangivamycin biosynthesis

2 reactions in ModelSEED biochemistry, ordered through shared intermediates.

1. rxn22479 | toyocamycin nitrile hydratase | H2O + 2 NADPH + ahygroscopin-B <=> 2 NADP + 2 H+ + 7-deazaadenosine-7-carboxamide | EC 4.2.1.-
2. rxn45662 | unnamed reaction | H2O + ahygroscopin-B <=> 7-deazaadenosine-7-carboxamide

Classes: Antibiotic Biosynthesis; Secondary Metabolite Biosynthesis